Relations of Homo sapiens SNORD28 in Comparative Toxicogenomics Database, through Pathway Commons

SNORD28 is affected by (-)-epigallocatechin 3-gallate [PMID 22079256]; aflatoxin B1 [PMID 27153756]; bisphenol A [PMID 26248216, 29275510]; potassium chromate [PMID 22079256]; rotenone [PMID 29955902]; versicolorin A [PMID 32106047].